Target: TEX10
Organism: Homo sapiens
Identifier: Q9NXF1
Protein name: Testis-expressed protein 10

Regulation collected from pathway and interaction resources:
Signalling regulators without a cited paper, each inhibits TEX10: EIF2AK2 [Wang]
Binding partners, no direction known: PELP1 [HINT, IntAct; PMID 21326211, 33961781, 36351913, 37410842]; PTPN12 [HPRD, SPIKE; PMID 15231748]; SENP3 [HINT, IntAct; PMID 21326211, 33961781]; WDR18 [HINT, IntAct; PMID 21326211, 33961781, 37410842]

Intercellular roles and location: intracellular, transmembrane